MNXR196470: lysozyme

Reaction: N-acetyl-D-glucosamine (MNXM1105935) + NAcMur-Peptide-Undecaprenols (MNXM148811) = a peptidoglycan (MNXM732317) + H2O (WATER)
Not balanced or not checked.
EC numbers: 3.2.1.17 (lysozyme)

The same reaction in each source database:
- ModelSEED rxn42787: H2O + Peptidoglycans = N-Acetyl-D-glucosamine + NAcMur-Peptide-Undecaprenols
